cadm1a (ZFIN:ZDB-GENE-080505-2)
GO-CAM causal activity model. Organism: Danio rerio.

Annotated activities:
- cadm1a acts causally upstream of or within retina development in camera-type eye [mutant phenotype: PMID 30924555]
- cadm1a acts causally upstream of or within glial cell development [mutant phenotype: PMID 30924555]